One subsystem of Smallbone2013 - Yeast metabolic model with linlog rate law (BioModels BIOMD0000000471), a genome-scale metabolic model of Saccharomyces cerevisiae S288C: 1 reaction.
The model assigns no subsystems; reactions are grouped by the KEGG pathway of their KEGG reaction, so a group may be only a fragment of its pathway.

1. phenylalanine transaminase
   keto-phenylpyruvate + L-glutamate <=> 2-oxoglutarate + L-phenylalanine  (cell)

Subsystem: Phenylalanine metabolism